Reaction: compound 0280197 (MNXM165585) + NADP(+) (MNXM5) = H(+) (MNXM1) + NADPH (MNXM738702) + 2,2-dimethylpropanal (MNXM88042)
Mass and charge balanced.
Compounds:
- compound 0280197 (MNXM165585; envipathM:650babc9-9d68-4b73-9332-11972ca26f7b/compound/5c421855-c5f2-4bcf-8944-a5f4f6413d78), C5H12O, charge 0, SMILES CC(C)(C)CO
- NADP(+) (MNXM5; chebi:58349), C21H25N7O17P3, charge -3, SMILES NC(=O)C1=CC=C[N+]([C@@H]2O[C@H](COP(=O)([O-])OP(=O)([O-])OC[C@H]3O[C@@H](N4C=NC5=C4N=CN=C5N)[C@H](OP(=O)([O-])[O-])[C@@H]3O)[C@@H](O)[C@H]2O)=C1
- H(+) (MNXM1; mnx:PROTON), H, charge 1, SMILES [H+]
- NADPH (MNXM738702; chebi:57783), C21H26N7O17P3, charge -4, SMILES NC(=O)C1=CN([C@@H]2O[C@H](COP(=O)([O-])OP(=O)([O-])OC[C@H]3O[C@@H](N4C=NC5=C4N=CN=C5N)[C@H](OP(=O)([O-])[O-])[C@@H]3O)[C@@H](O)[C@H]2O)C=CC1
- 2,2-dimethylpropanal (MNXM88042; chebi:141557), C5H10O, charge 0, SMILES CC(C)(C)C=O

The same reaction in each source database:
- SABIO-RK: H+ + NADPH + 2,2-Dimethylpropanal = NADP+ + 2,2-Dimethylpropanol

Names: aldose reductase
EC numbers: 1.1.1.21 (aldose reductase)
Source identifiers: SABIO-RK 10815
MetaNetX MNXR130067
